Organisms with evidence: Hypericum androsaemum
Source: MetaCyc
The source copy stores no step order; order and directions below are inferred from shared metabolites.

Steps:
1. L-phenylalanine => cinnamate + ammonium (EC 4.3.1.25, 4.3.1.24)
   enzyme: phenylalanine ammonia lyase [Ustilago maydis], encoded by PAL1 (UMAG_00078); cofactors: 3,5-dihydro-5-methylidene-4H-imidazol-4-one
   enzyme: phenylalanine ammonia lyase [Streptomyces maritimus], encoded by encP (Q9KHJ9); cofactors: 3,5-dihydro-5-methylidene-4H-imidazol-4-one
   enzyme: phenylalanine ammonia lyase, gene not recorded; cofactors: 3,5-dihydro-5-methylidene-4H-imidazol-4-one
   enzyme: phenylalanine ammonia-lyase [Rhodotorula glutinis], encoded by PAL (Q2VMT1); cofactors: 3,5-dihydro-5-methylidene-4H-imidazol-4-one
   enzyme: phenylalanine ammonia lyase [Arabidopsis thaliana], encoded by PAL1
2. cinnamate + coenzyme A + ATP => cinnamoyl-CoA + AMP + diphosphate (EC 6.2.1.-)
   enzyme: cinnamate:CoA ligase [Hypericum calycinum], encoded by CNL (J9ZU73); activated by K+, Mg2+; inhibited by Cu2+; located in peroxisome
   enzyme: cinnamate:CoA ligase [Streptomyces maritimus], encoded by encH (Q9KHL1)
   enzyme: trans-cinnamate:CoA ligase [Petunia x hybrida], encoded by CNL (I3PB36); located in peroxisome
   enzyme: cinnamate:CoA ligase, gene not recorded
3. cinnamoyl-CoA + H2O <=> 3-hydroxy-3-phenylpropanoyl-CoA (EC 4.2.1.17)
   enzyme: cinnamoyl-CoA hydratase, gene not recorded
   enzyme: cinnamoyl-CoA hydratase [Streptomyces maritimus], encoded by encI (Q9KHL0)
4. 3-hydroxy-3-phenylpropanoyl-CoA => benzaldehyde + acetyl-CoA
   enzyme: cinnamoyl-CoA lyase, gene not recorded
5. benzaldehyde + H2O + NAD+ <=> benzoate + NADH + 2 H+ (EC 1.2.1.28)
   enzyme: benzaldehyde dehydrogenase, gene not recorded; inhibited by Cu2+
   enzyme: benzaldehyde dehydrogenase [Pseudomonas putida], encoded by ntnC (O52642), xylC (P43503)
   enzyme: benzaldehyde dehydrogenase, gene not recorded; inhibited by benzaldehyde
   enzyme: 4-hydroxybenzaldehyde dehydrogenase [Antirrhinum majus], encoded by BALDH
   enzyme: 4-hydroxybenzaldehyde dehydrogenase [Arabidopsis thaliana], encoded by AAO4

Genes (10): PAL1, encP, PAL, CNL, encH, encI, ntnC, xylC, BALDH, AAO4

Pathway name: benzoate biosynthesis III (CoA-dependent, non-β-oxidative)

Identifier: PWY-6446
Synonyms: benzoate biosynthesis III (CoA-dependent, non-β-oxidative); benzoic acid biosynthesis; benzoate biosynthesis III (CoA-dependent, β-oxidative-independent)
Pathway class: Benzoate Biosynthesis
Sub-pathways: cinnamoyl-CoA biosynthesis
Linked pathways: L-phenylalanine -> L-phenylalanine biosynthesis II
Expected taxonomic range: Viridiplantae
References: PMID 11216850, 11882941, 12884048, 15286288, 12226525, 19384730, 20156171, 11219576, 12361714, 17234289, 19400653, 16600669

Summary:
General Background

Benzoate is derived from the phenylpropanoid biosynthesis pathway. A subset of the benzoate-derived compounds, such as phenylethylbenzoate, benzylbenzoate methyl benzoate, are volatile and are often important constituents of floral scents [PMID 15286288, 12884048, 12226525, 12361714]. In addition, salicylic acid (SA) and methylsalicylate (MeSA) contribute significantly to plant defense signaling [PMID 19400653] and benzoate-derived secondary metabolites, such as xanthones [PMID 20156171, 19384730], may also help to protect plants from attack [PMID 16600669].

An important step in the creation of these volatile compounds is the shortening of the 3-carbon side-chain present on trans-cinnamic acid. At least three different biosynthetic routes for volatile benzenoid biosynthesis have been proposed and there is evidence that a subset of the different pathways may operate in individual species. For example, Petunia x hybrida has at least two pathways present (beta-oxidative, CoA-dependent and non-beta-oxidative, non-CoA-dependent), whereas cucumber (Cucumis sativus) and Nicotiana attenuata seem to lack the "non-oxidative" variant [PMID 11219576]. Meanwhile, this pathway, a hybrid between the other two, exists in Hypericum androsaemum.

A greater understanding of the metabolic pathways involved in benzenoid biosynthesis may contribute to genetic engineering efforts aimed at altering floral scents [PMID 17234289], modifying SA-based defense responses, or changing the levels of other secondary defense metabolites and pigment compounds, such as xanthones [PMID 11882941], that derive from this pathway.

About This Pathway

In this benzoate biosynthesis variant, the removal of the 2-carbon unit from the side chain is accomplished by adding a water across the double bond in (E)-cinnamoyl-CoA and then removing acetyl-CoA. Thus, this pathway is CoA-dependent but does not involve the other enzymatic steps associated with β-oxidation [PMID 11882941]. Although all enzymatic activities associated with all of the steps in this pathway have been observed experimentally in Hypericum androsaemum, none of the genes encoding the enzymes have been cloned to date [PMID 11882941].

The activity of several enzymes in this pathway appears to be up-regulated by methyl jasmonate and precedes a rise in the production of xanthones, a class of secondary metabolites made in Hypericum androsaemum [PMID 11882941].
